Epoxyeicosatetraenoates
=======================

SwissLipids class SLM:000501314.
Parent class: Eicosanoid derivatives
ChEBI: CHEBI:131873
Lipid structures in the class: 14